Organoplatinum Compounds
Homo sapiens, Comparative Toxicogenomics Database, MeSH D009944

Organoplatinum Compounds analog results in increased activity of protein:
- CASP3 (PMID 15603970)

Interactions in context:
- EPO protein results in increased susceptibility to [Organoplatinum Compounds co-treated with Etoposide] (PMID 18403296)

Effects on cell and tissue processes:
- Bortezomib inhibits the reaction [Organoplatinum Compounds results in increased cell death], in Ovary, Cell Line, Tumor (PMID 24209693)
- Bortezomib promotes the reaction [Organoplatinum Compounds results in increased cell death], in Ovary, Cell Line, Tumor (PMID 24209693)
- Organoplatinum Compounds inhibits the reaction [Bortezomib results in increased cell death], in Ovary, Cell Line, Tumor (PMID 24209693)
- Organoplatinum Compounds promotes the reaction [Bortezomib results in increased cell death], in Ovary, Cell Line, Tumor (PMID 24209693)
- Organoplatinum Compounds results in increased cell death, in Ovary, Cell Line, Tumor (PMID 24209693)
